CHAC1 (Homo sapiens): relations recorded in Comparative Toxicogenomics Database
Pathway Commons computed the links between genes from records about chemicals. Many just mean that two genes share a chemical or a treatment in the cited papers.

CHAC1 has its expression controlled by NOG [PMID 27188386].
CHAC1 has its state changed by AQP7 [PMID 11972053, 32406909]; AQP9 [PMID 11972053, 19341753, 32406909]; AS3MT [PMID 28537708, 32406909]; CTSL [PMID 23968587, 32406909]; GSTO1 [PMID 16930657, 32406909]; PNP [PMID 12928150, 19248796, 32406909]; SLCO1B1 [PMID 16479312, 32406909].
CHAC1 is affected by (-)-epigallocatechin 3-gallate [PMID 22079256]; 17beta-estradiol [PMID 31614463, 32145629]; 2,2',4,4'-Tetrabromodiphenyl ether [PMID 19095052]; 3,3',5,5'-tetrabromobisphenol A [PMID 25172293, 25424538, 33476716]; Arsenic Trioxide [PMID 23824090, 24356939, 25424538]; Copper [PMID 20971185, 30911355]; Dasatinib [PMID 20579391]; Delta(9)-tetrahydrocannabinol [PMID 16616335, 21542829, 26504004]; Licochalcone B [PMID 33647349]; N(alpha)-methyl-L-tryptophan [PMID 31054353]; N-Nitrosopyrrolidine [PMID 32234424]; N-methyl-4-phenylpyridinium [PMID 22776087, 24810058, 28801915]; S-(1,2-dichlorovinyl)-L-cysteine [PMID 33725128, 35811015, 36576512]; Zinc deficiency [PMID 18356318, 18593933]; acrylamide [PMID 32763439]; aldehyde [PMID 25014914]; amiodarone [PMID 19774075, 36586010]; amphotericin B [PMID 28534445]; antimycin A [PMID 33512557]; arsenite(3-) [PMID 32406909]; avobenzone [PMID 31016361]; benzene-1,2,4-triol [PMID 24530881]; benzo[a]pyrene [PMID 24356939, 27901495]; benzo[a]pyrene diol epoxide I [PMID 20382639]; bilirubin IXalpha [PMID 20196124].
CHAC1 is affected by bisphenol A [PMID 20170705, 20678512, 21786754, 25181051, 25270620, 27104808 and 7 more]; bortezomib [PMID 15509775]; butanal [PMID 26079696]; cannabidiol [PMID 21542829, 26504004, 27918106]; carbamazepine [PMID 25979313]; chelator [PMID 30911355]; chlorpyrifos [PMID 25424538, 34289071]; cisplatin [PMID 19561079, 27392435, 27594783]; crocidolite asbestos [PMID 25757056]; crotonaldehyde [PMID 20471460]; cyclophosphamide [PMID 23824090, 24356939]; cyclosporin A [PMID 19159671, 20106945, 22147139, 25224403, 27989131, 33631201]; cypermethrin [PMID 25424538]; deguelin [PMID 33512557]; dexamethasone [PMID 22733784, 25047013]; disodium selenite [PMID 24383545]; dorsomorphin [PMID 27188386]; enniatin [PMID 36016515]; entinostat [PMID 26272509, 27188386]; ethanol [PMID 29432896]; ethyl methanesulfonate [PMID 23649840]; fenpyroximate [PMID 33512557]; formaldehyde [PMID 17938736, 23649840]; fulvestrant [PMID 31601247]; genistein [PMID 26865667].
CHAC1 is affected by hexachlorocyclohexane [PMID 23824090, 24356939]; hydroquinone [PMID 29221148, 31256213]; indometacin [PMID 17401462]; iron dichloride [PMID 35984750]; iron molecular entity [PMID 28483490]; lipopolysaccharide [PMID 35811015]; mercury dibromide [PMID 27188386]; methylmercury chloride [PMID 23458150, 28001369]; mono(2-ethylhexyl) phthalate [PMID 36695872]; naphthoquinone [PMID 23811387]; niclosamide [PMID 31398420, 36318118]; ochratoxin A [PMID 23824090, 24356939]; p-chloromercuribenzoic acid [PMID 27188386]; panobinostat [PMID 26272509]; paracetamol [PMID 17202762, 21420995, 29067470, 32479839, 33387578]; paraquat [PMID 32680482, 35182771]; pentanal [PMID 26079696]; perfluorononanoic acid [PMID 32588087]; perfluorooctane-1-sulfonic acid [PMID 32588087, 36864359]; perfluorooctanoic acid [PMID 32588087, 36326898]; phenethyl isothiocyanate [PMID 26678675]; phenylmercury acetate [PMID 27188386]; picoxystrobin [PMID 33512557]; pinostrobin [PMID 37777166]; potassium chromate [PMID 22079256].
CHAC1 is affected by progesterone [PMID 18037150]; propanal [PMID 26079696]; pyrimidifen [PMID 33512557]; rotenone [PMID 29955902]; silicon dioxide [PMID 25351596]; sodium arsenite [PMID 29301061, 29361514, 34032870, 36586010, 37682722]; sodium dodecyl sulfate [PMID 31734321]; sunitinib [PMID 31533062]; tebufenpyrad [PMID 33512557]; thapsigargin [PMID 19442820]; thifluzamide [PMID 33512557]; trichostatin A [PMID 28542535]; tunicamycin [PMID 29453283, 33545341, 36586010]; urethane [PMID 28818685]; valproic acid [PMID 25979313, 29154799]; xylitol [PMID 32275922]; zearalenone [PMID 25424538]; zoledronic acid [PMID 20977926].
CHAC1 is in a complex with G3BP1.